Organism: Rhizobium rhizogenes (strain K84 / ATCC BAA-868) (Agrobacterium radiobacter)

Member: Phosphate acyltransferase, gene plsX (Arad_1770), UniProt B9JCY8, EC 2.3.1.274
  a fatty acyl-[ACP] + phosphate = an acyl phosphate + holo-[ACP] [RHEA:42292]
  Location: Cytoplasm
  Function: Catalyzes the reversible formation of acyl-phosphate (acyl-PO(4)) from acyl-[acyl-carrier-protein] (acyl-ACP). This enzyme utilizes acyl-ACP as fatty acyl donor, but not acyl-CoA.
  Evidence for the pathway: by sequence model

Pathway: phospholipid metabolism (lipid metabolism) in Rhizobium rhizogenes (strain K84 / ATCC BAA-868) (Agrobacterium radiobacter).
